Organisms with evidence: Anisodus acutangulus, Atropa belladonna, Datura stramonium, Hyoscyamus albus, Hyoscyamus niger
Source: PlantCyc 17.0

Reaction steps:
1. H2O + L-arginine <=> urea + L-ornithine (EC 3.5.3.1)
   enzyme: arginase [Arabidopsis thaliana], encoded by ARGAH2 (AT4G08870); located in chloroplast; evidence: PMID 28716421. Note: Arabidopsis genome has two copies of arginase, ARGAH1 and ARGAH2. Co-transformation of ARGAH1 or ARGAH2 with the Arabidopsis arginine decarboxylase ACD2 was able to complement a yeast putrescine mutant. Further more, agmatinase activity at low substrate concentration was detected in ARGAH2 in an in vitro enzyme assay. Both ARGAH2 and ACD2 were shown to locate in the chloroplast. The two genes were co-expressed under stress conditions such as drought, oxidative stress, wounding, and methyl jasmonate treatments.
   enzyme: arginase [Solanum lycopersicum], encoded by ARG1; evidence: PMID 15322128. Note: A cDNA clone was isolated from wound induced or jasmonic acid treated Solanum lycopersicum plants. The cDNA was recombinantly expressed in the mutant plant, purified and functionally characterized. The enzyme catalyzes the conversion of L-arginine to L-ornithine and is inhibited by NG-hydroxy-L-arginine. The gene named LeARG shares higher identity with agmatinase than with arginase of vertebrates and other organisms. LeARG is expressed in all the tissues of the plant and it may be involved in L-arginine homeostasis.
   enzyme: arginase [Solanum lycopersicum], encoded by ARG2; evidence: PMID 15322128. Note: A cDNA clone was isolated from wound induced and jasmonic acid treated Solanum lycopersicum plants. The cDNA encodes an arginase, that is strongly elicited by the MeJA. The enzyme catalyzes the conversion of L-arginine to L-ornithine. They are produced in high levels in reproductive tissues and during immature fruit development. The arginase activity is important for the induction of polyamines that promote fruit development.
   enzyme: arginase [Arabidopsis thaliana], encoded by ARGAH1 (AT4G08900); evidence: PMID 7770544. Note: A Arabidopsis thaliana cDNA clone was recovered by complementation of an arginase deficient yeast mutant. The isolates of the complemented mutant produced urea in the presence of L-arginine, indicating that the ariginase was present. This enzyme catalyzes the conversion of arginine to ornithine and it occurs as a single copy in the Arabidopsis thaliana genome.
2. L-ornithine + H+ => putrescine + CO2 (EC 4.1.1.17)
   enzyme: ornithine decarboxylase [Solanum lycopersicum], encoded by odc. Note: A cDNA clone was isolated from the carpels of Solanum lycopersicum and recombinantly expressed in E.coli, followed by its functional characterization. It was shown that the cDNA encoded for an ornithine decarboxylase, which catalyzed the conversion of L-ornithine to putrescine. It is upregulated during early fruit growth and is induced by 2,4-dichlorophenoxyacetic acid and gibberellic acid [PMID 9733552].
   enzyme: ornithine decarboxylase [Capsicum annuum], encoded by ODC; evidence: PMID 14972797. Note: A cDNA clone was isolated from ripening capsicum fruits. The cDNA was found to share identity with ornithine decarboxylase of Datura. The cDNA encodes a peptide of 345 amino acids. The enzymes appeasr to be developmentally regulated, first appearing in early ripening stage and then accumulating at higher levels as the fruit matures.
   enzyme: ornithine decarboxylase [Datura stramonium], encoded by ODC; evidence: PMID 8660289. Note: A cDNA for a plant ornithine decarboxylase (ODC) has been isolated from root cultures of the solanaceous plant Datura stramonium. The cDNA encodes a sequence with the longest open reading encoding a peptide of 431 amino acids and has similarity to other eukaryotic ODCs.It does not possess the C-terminal extension found in the mammalian enzyme, implicated in rapid turnover of the protein, suggesting that the plant ODC may have a longer half-life.
3. 1-methylpyrrolinium + malonyl-CoA + H2O + H+ => 4-(1-methyl-2-pyrrolidinyl)-3-oxobutanoate + coenzyme A + CO2 (EC 2.3.1)
   no enzyme is linked to this step in the database
4. 4-(1-methyl-2-pyrrolidinyl)-3-oxobutanoate + dioxygen + a reduced [NADPH-hemoprotein reductase] + H+ => tropinone + CO2 + an oxidized [NADPH-hemoprotein reductase] + H2O (EC 1.14.13)
   no enzyme is linked to this step in the database
5. NADPH + tropinone + H+ <=> NADP+ + tropine (EC 1.1.1.206)
   enzyme: tropinone reductase (TR-I) [Hyoscyamus niger], gene not recorded; inhibited by p-chloromercuribenzoate, Hg2+, diethylpyrocarbonate, Cu2+; evidence: PMID 16653065, 15642710. Note: There are two tropinone reductases which catalyze the stereo-specific reduction of tropinone and give rise to separate alkaloid groups. The medicinal alkaloids hyoscyamine and scopolamine are derived from tropine, a product of tropinone reductase I (TR-I). Calystegines, non-medicinal alkaloids, are derived from pseudotropine, a product of tropinone reductase II (TR-II). TR-I and TR-II may co-exist in a plant. Their activities do not correlate with the level of alkaloid products accumulated in Hyoscyamus niger, indicating TR-I and TR-II are not rate-limiting reactions. Yet in another report, in-vivo over-expression of TRI or TRII in A. belladonna root cultures enhanced tropine or pseudotropine content, respectively, as well as their derived alkaloids. [16653065] TR-I and TR-II have been purified from Hyoscyamus niger. TR-I is likely a homotetramer. TR-II is either a homotrimer or a homotetramer. Both enzymes show relatively broad substrate specificities. TR-II has a much higher affinity for the substrate tropinone than TR-I.
   enzyme: tropinone reductase [Datura stramonium], encoded by TR-I; evidence: PMID 8415746. Note: A cDNA clone was isolated from hairy root clone of Datura stramonium. The cDNA was recombinantly expressed in E.coli and the molecular weight of the protein was determined at 29.6 kDa. The protein was shown to catalyze the conversion of tropinone to tropine.
6. tropine + (R)-3-(phenyl)lactate glucoside => littorine + D-glucopyranose (EC 2.3.1.185)
   enzyme: tropine acyltransferase [Datura stramonium], gene not recorded; evidence: PMID 1959620. Note: An enzyme preparation from roots of Datura stramonium was analyzed for acyltransferase activity. This enzyme acetylates tropine using acetyl coenzyme A. The enzyme was purified to homogeniety by ammonium sulfate precipitation and anion exchange chromatography.
7. littorine => (S)-atropine
   enzyme: littorine mutase [Hyoscyamus niger], encoded by CYP80F1; evidence: PMID 16720272. Note: A cDNA clone was isolated from H niger leaves and cultured roots. The cDNA was recombinantly expressed in tobacco hairy roots as well as yeast. the molecular weight of the protein was determined at 58.6 kDa. By using virus-induced gene silencing the enzyme was shown to be a cytochrome P450. The protein was shown to catalyze the oxidation of (R)-littorine with rearrangement to form hyoscyamine.
8. (S)-atropine + 2-oxoglutarate + dioxygen => (6S)-hydroxyhyoscyamine + succinate + CO2 (EC 1.14.11.11)
   enzyme: hyoscyamine 6β-hydroxylase [Hyoscyamus niger], encoded by H6H; evidence: PMID 2033047, 1999440. Note: Hyoscyamine 6-hydroxylase is a 2-oxoglutarate-dependent dioxygenase. A cDNA clone has been isolated from Hyoscyamus niger. Antibodies of the purified enzyme only detected the protein in roots, specifically in the pericycle cells of young roots.
9. (6S)-hydroxyhyoscyamine + 2-oxoglutarate + dioxygen => H+ + scopolamine + succinate + CO2 + H2O (EC 1.14.20.13)
   enzyme: hyoscyamine 6 β-hydroxylase [Atropa belladonna], encoded by H6H; evidence: PMID 10394953. Note: An enzyme fraction rich in hyoscyamine 6beta-hydroxylase was extracted and purified from Atropa belladonna tissues. The enzyme is detected in all parts of the plants, in situ hybridization studies revealed that it is specifically produced in root pericycle cells, tapetum and pollen mother cells. This enzyme catalyzes the conversion of hyoscyamine to scopolamine.
   enzyme: hyoscyamine 6β-hydroxylase [Anisodus acutangulus], encoded by aah6h; evidence: PMID 17927905. Note: A cDNA clone was isolated from Anisodus acutangulus roots. The full length cDNA was obtained based on the sequence of 3' and 5' RACE products, amplified and used for characterization. The molecular weight of the protein was determined at 38.7. The protein was shown to catalyze the last committed step in scopolamine biosynthesis. H6H catalyzes both the hydroxylation of hyoscyamine and the epoxidation of 6 β-hydroxyhyoscyamine to genrate scopolamine.
10. 3-(4-hydroxyphenyl)pyruvate + L-phenylalanine <=> L-tyrosine + 3-phenyl-2-oxopropanoate (EC 2.6.1.57)
   enzyme: tyrosine:phenylpyruvate aminotransferase [Petunia x hybrida], encoded by PPY-AT; evidence: PMID 24270997. Note: The aromatic amino acid transferase of Cucumis melo (ArAT1) was used as matrix for a tBlastn search in a Petunia RNA-seq database to identify a potential corresponding aromatic amino acid transferase in Petunia x hybrida. The gene identified, i.e. PPY-AT was shown to encode a cytosolic phenylpyruvate aminotransferase. The phenylpyruvate aminotransferase was cloned, recombinantly expressed in E. coli and purified to homogeneity. The kinetic parameters of the enzyme in vitro showed a clear preference of L-tyrosine as amino donor and 2-oxo-3-phenylpropanoate as substrate converting the latter to L-phenylalanine under release of 4-hydroxyphenylpyruvate. However, the petunia phenylpyruvate aminotransferase could also use L-glutamate but with clearly less efficiency. The PPY-AT also catalyzed the reverse reaction preferring L-phenylalanine and 4-hydroxyphenylpyruvate yielding 2-oxo-3-phenylpropanoate and releasing L-tyrosine in the process and also accepted with lower catalytic efficiency 2-oxoglutarate as co-substrate which resulted in the formation of 2-oxo-3-phenylpropanoate and L-glutamate. The molecular function of PPY-AT was demonstrated in vivo utilizing RNAi transgenic lines of Petunia with down regulated key enzymes in the arogenate pathway. The RNAi lines suppressed in ADT1 (arogenate dehydratase) and PPA-AT (prephenate aminotransferase) could be rescued indicating an alternative phenylalanine pathway originating from prephenate. In addition feeding of 15N labeled L-tyrosine to Petunia petals recovered the label in L-phenylalanine in RNAi ADT1 PPA-AT plants. Down-regulating and overexpressing PPY-AT lead to a simultaneous decrease or increase of the L-phenylalanine level and depletion of L-tyrosine resulted in equal reduction of L-phenylalanine. Utilizing green fluorescent protein (GFP) reporter constructs and confocal microscopy PPY-AT was localized exclusively to the cytosol. PPY-AT was expressed in a rhythmic pattern peaking every 15 hours which coincided with L-phenylalanine levels and L-phenylalanine-derived volatiles in Petunia flowers.
   enzyme: tyrosine:phenylpyruvate aminotransferase [Cucumis melo], encoded by ArAT1; evidence: PMID 20065117, 24270997. Note: The aromatic amino acid transferase of Cucumis melo (ArAT1) was identified mining the melon EST database for sequence similarities to tyrosine transaminases. The gene was cloned and expressed in E. coli and shown to be involved in the formation of L-phenylalanine-derived volatiles in melon. The gene ArAT1 was cloned, recombinantly expressed and partially purified in E. coli and shown to encode a cytosolic phenylpyruvate aminotransferase. The kinetic parameters of the enzyme in vitro showed a clear preference of L-tyrosine as amino donor and 2-oxo-3-phenylpropanoate as substrate converting the latter to L-phenylalanine under release of 4-hydroxyphenylpyruvate. The melon phenylpyruvate aminotransferase could also use L-glutamate but with clearly less efficiency. The ArAT1 also catalyzed the reverse reaction preferring L-phenylalanine and 4-hydroxyphenylpyruvate yielding 2-oxo-3-phenylpropanoate and releasing L-tyrosine in the process and also accepted with lower catalytic efficiency 2-oxoglutarate as co-substrate which resulted in the formation of 2-oxo-3-phenylpropanoate and L-glutamate.
11. 3-phenyl-2-oxopropanoate + NADH + H+ => (R)-3-(phenyl)lactate + NAD+ (EC 1.1.1.110)
   no enzyme is linked to this step in the database
12. UDP-α-D-glucose + (R)-3-(phenyl)lactate => (R)-3-(phenyl)lactate glucoside + UDP (EC 2.4.1)
   no enzyme is linked to this step in the database
13. 4-(1-methyl-2-pyrrolidinyl)-3-oxobutanoate + H+ => hygrine + CO2
   no enzyme is linked to this step in the database
   follows step 3
14. S-adenosyl-L-methionine + putrescine => H+ + S-adenosyl-L-homocysteine + N-methylputrescine (EC 2.1.1.53)
   enzyme: putrescine N-methyltransferase [Hyoscyamus albus], encoded by PMT; inhibited by Mn2+, Cu2+, Zn2+, n-butylamine (competitive), cyclohexylamine (competitive), S-adenosyl-L-homocysteine (noncompetitive), S-adenosyl-L-homocysteine (competitive); evidence: PMID 16653064. Note: Putrescine methyltransferase (PMT) is the first committed enzyme specific to alkaloid biosynthesis. It diverts the metabolism of putrescine from polyamine synthesis to alkaloid synthesis. In this study, PMT activity was detected in the genera of Hyoscyamus, Datura, Duboisia, Atropa, Physochlaina, and Physalis. PMT activity was only detected in roots. In all species mentioned above, branch roots showed higher activity than main roots. A rough correlation of PMT activity and alkaloid content was also found. The enzyme was partially purified from Hyoscyamus albus. Unlike some methyltransferases that require Mg2+ for maximum activity, no such requirement was found for the H. albus PMT. EDTA was not found inhibitory, either. S-adenosyl-homocysteine is a competitive inhibitor with respect to SAM, and a noncompetitive inhibitor with respect to putrescine.
   enzyme: putrescine N-methyltransferase [Nicotiana tabacum], gene not recorded; inhibited by p-chloromercuribenzoate, Ag+. Note: A tobacco Putrescine methyltransferase (PMT) was partially purified. The enzyme is highly specific for putrescine, and is exclusively present in the roots.
   enzyme: putrescine N-methyltransferase [Solanum tuberosum], encoded by PMT1; inhibited by n-butylamine, cadaverine; evidence: PMID 16088399. Note: Potato contains neither nicotine nor the tropane alkaloid scopolamine. It however contains the nortropane alkaloids calystegines, particularly in tubers and tuber sprouts. Calystegines are glycosidase inhibitors. There are two Putrescine methyltransferase (PMT) genes in potato. The PMT1 cDNA was shown encode an active PMT, whereas the PMT2 cDNA was not. Heterologous expression of the PMT1 cDNA in E. coli indicated that PMT1 is highly specific for putrescine. No other amines were accepted as substrates. The PMT1 gene transcripts were only detected in sprouting tuber eyes.
   enzyme: putrescine N-methyltransferase [Nicotiana tabacum], encoded by PMT; evidence: PMID 8038607. Note: A cDNA of Putrescine methyltransferase (PMT) has been cloned from tobacco. The gene expression of the tobacco PMT is down regulated by auxin.
15. N-methylputrescine + H2O + dioxygen => N-methylaminobutanal + ammonium + hydrogen peroxide (EC 1.4.3.22)
   enzyme: N-methylputrescine oxidase [Hyoscyamus niger], gene not recorded; inhibited by Hg2+, Cu2+, potassium cyanide
   enzyme: N-methylputrescine oxidase [Nicotiana tabacum], encoded by MPO1; evidence: PMID 15604745, 17174363. Note: The tobacco diamine oxidase (DAO) preferentially oxidizes N-methylputrescine over putrescine and is frequently referred to as methylputrescine oxidase (MPO). A previous report on the purification of the tobacco MPO was later proven un-specific. The purified protein was shown to be an S-adenosylhomocysteine hydrolase, which associates/interacts with MPO. A cDNA of tobacco MPO was isolated using a sequence homology-based approach. The recombinant protein, expressed in E. coli, utilizes N-methylputrescine 10 times more efficient than putrescine.
16. N-methylaminobutanal => 1-methylpyrrolinium + H2O (spontaneous)

Genes (15): ARGAH2, ARG1, ARG2, ARGAH1, odc, ODC, TR-I, CYP80F1, H6H, aah6h, PPY-AT, ArAT1, PMT, PMT1, MPO1

Pathway name: superpathway of hyoscyamine (atropine) and scopolamine biosynthesis

Identifier: PWY-7341
Pathway class: Tropane Alkaloid Biosynthesis
Sub-pathways: putrescine biosynthesis III; tropane alkaloids biosynthesis; 1-methylpyrrolinium biosynthesis
Linked pathways: tropinone -> calystegine biosynthesis
Expected taxonomic range: Solanaceae
References: PMID 16653065, 10635114, 2033047, 12193016, 8415746

Summary:
Tropane alkaloids are found mostly in solanaceae. They include medicinal alkaloids hyoscyamine and scopolamine that act on mammalian nervous systems. The alkaloids have very complex structures. No total chemical synthesis is commercially feasible as of today. The commercial sources of the alkaloids are plants in the genera of Duboisia, Scopolia and Datura. Scopolamine and L-hyoscyamine originate from the polyamine putrescine. Through two enzymatic steps this compound is converted to the N-methyl-Δ1-pyrrolinium cation. Depending on the species, this cation can be the precursor for a number of alkaloids, including nicotine, cocaine, and the two beneficial compounds described in this superpathway. The biosynthetic sequence from the central intermediate N-methyl-delta1-pyrrolium cation to scopolamine is not completely clear. Hygrin is thought to be converted to tropinone via unknown step(s). There are two tropinone reductases which catalyze the stereo-specific reduction of tropinone and give rise to separate alkaloid groups [PMID 16653065]. The medicinal alkaloids hyoscyamine and scopolamine are derived from tropine, a product of tropinone reductase I (TR-I). Calystegines, non-medicinal nortropane alkaloids, are derived from pseudotropine, a product of tropinone reductase II (TR-II). Tropine then condenses with phenylalanine derived tropic acid to form littorine [PMID 12193016], which was shown a direct precursor of hyoscyamine. Hyoscyamine is converted to scopolamine via 6-hydroxyhyoscyamine. Enzymes catalyzing different steps of scopolamine biosynthesis, specifically, the tropinone reductase and hyoscyamine 6-hydroxylase, were detected in different cell types of tropane alkaloid accumulating plant roots. It suggests that the pathway intermediates are transported crossing different cell types [PMID 10635114].
